Organism: Pseudomonas aeruginosa UCBPP-PA14
Copies in the complex: 2

## Function
Controls the transcription of genes involved in arginine and lysine metabolism.

Enzyme or complex: ArgP DNA-binding transcriptional activator (HTH-type transcriptional regulator ArgP, argP, UniProt Q02H78)